isomaltulose
Mus musculus, Comparative Toxicogenomics Database, MeSH C008189

Interactions in context:
- isomaltulose inhibits the reaction [Dextran Sulfate results in decreased expression of CLDN1 mRNA] (PMID 35894244)
- isomaltulose inhibits the reaction [Dextran Sulfate results in decreased expression of IL10 mRNA] (PMID 35894244)
- isomaltulose inhibits the reaction [Dextran Sulfate results in increased expression of IL17A mRNA] (PMID 35894244)
- isomaltulose inhibits the reaction [Dextran Sulfate results in increased expression of IL1B protein] (PMID 35894244)
- isomaltulose inhibits the reaction [Dextran Sulfate results in increased expression of IL6 protein] (PMID 35894244)
- isomaltulose inhibits the reaction [Dextran Sulfate results in decreased expression of OCLN mRNA] (PMID 35894244)
- isomaltulose inhibits the reaction [Dextran Sulfate results in decreased expression of OCLN protein] (PMID 35894244)
- isomaltulose inhibits the reaction [Dextran Sulfate results in decreased expression of TJP1 mRNA] (PMID 35894244)
- isomaltulose inhibits the reaction [Dextran Sulfate results in decreased expression of TJP1 protein] (PMID 35894244)
- isomaltulose inhibits the reaction [Dextran Sulfate results in increased expression of TNF protein] (PMID 35894244)

Effects on cell and tissue processes:
- isomaltulose affects the reaction [Dextran Sulfate affects detection of symbiotic bacterium], in Lower Gastrointestinal Tract (PMID 35894244)
- isomaltulose inhibits the reaction [Dextran Sulfate results in decreased establishment of endothelial intestinal barrier], in Intestines, Mucous Membrane (PMID 35894244)
- [isomaltulose co-treated with Dextran Sulfate] affects leukocyte homeostasis, in Spleen, T-Lymphocytes, Regulatory (PMID 35894244)
- isomaltulose inhibits the reaction [Dextran Sulfate affects leukocyte homeostasis], in Spleen, Th17 Cells (PMID 35894244)
- isomaltulose inhibits the reaction [Dextran Sulfate results in increased leukocyte migration involved in inflammatory response], in Colon (PMID 35894244)
- isomaltulose inhibits the reaction [Dextran Sulfate results in increased necrotic cell death], in Colon, Mucous Membrane, Epithelial Cells (PMID 35894244)
